KEGG pathway: Biotin metabolism

25 reactions in ModelSEED biochemistry, ordered through shared intermediates.

1. rxn00792 | biotin:CoA ligase (AMP-forming) | PPi + Biotinyl-5-AMP => ATP + H+ + BIOT | EC 6.2.1.11, 6.3.4.10, 6.3.4.11, 6.3.4.15, 6.3.4.9
2. rxn00795 | N6-D-Biotinyl-L-lysine amidohydrolase | H2O + Biocytin <=> L-Lysine + BIOT | EC 3.5.1.12; dG'0 0.5 +/- 0.6 kcal/mol (eQuilibrator)
3. rxn02296 | 6-Carboxyhyxanoate:CoA ligase (AMP-forming) | ATP + CoA + Pimelate <=> PPi + AMP + Pimeloyl-CoA | EC 6.2.1.14; dG'0 -3.2 +/- 1.6 kcal/mol (dGPredictor)
4. rxn02297 | 6-Carboxyhexanoyl-CoA:L-alanine C-carboxyhexanoyltransferase (decarboxylating) | L-Alanine + H+ + Pimeloyl-CoA <=> CoA + CO2 + 8-Amino-7-oxononanoate | EC 2.3.1.47
5. rxn02312 | S-Adenosyl-L-methionine:8-amino-7-oxononanoate aminotransferase | S-Adenosyl-L-methionine + 8-Amino-7-oxononanoate <=> 7-8-Diaminononanoate + S-Adenosyl-4-methylthio-2-oxobutanoate | EC 2.6.1.62; dG'0 -0.1 +/- 0.0 kcal/mol (eQuilibrator)
6. rxn02277 | 7,8-Diaminononanoate:carbon-dioxide cyclo-ligase | ATP + CO2 + 7-8-Diaminononanoate <=> ADP + Phosphate + 3 H+ + Dethiobiotin | EC 6.3.3.3
7. rxn14045 | dethiobiotin:sulfur sulfurtransferase | 2 S-Adenosyl-L-methionine + S + Dethiobiotin + 2 e- <=> 2 L-Methionine + BIOT + 2 5'-Deoxyadenosine | EC 2.8.1.6
8. rxn02669 | biotin:CoA ligase (AMP-forming) | CoA + Biotinyl-5-AMP => AMP + H+ + Biotinyl-CoA | EC 6.2.1.11
9. rxn06864 | Biotinyl-5'-AMP:apo-[carboxylase] ligase (AMP-forming) | Biotinyl-5-AMP + Apo-[carboxylase] <=> AMP + 2 H+ + Holo-[carboxylase] | EC 6.3.4.10, 6.3.4.11, 6.3.4.15, 6.3.4.9
10. rxn08179 | Biotin sulfoxide reductase | NADPH + H+ + d-biotin d-sulfoxide => H2O + NADP + BIOT
11. rxn15498 | R04869 | Biocytin + 2 Peptide <=> 2 H2O + Holo-[carboxylase] | EC 3.4.-.-
12. rxn16385 | S-adenosyl-L-methionine:malonyl-CoA O-methyltransferase | S-Adenosyl-L-methionine + Malonyl-CoA <=> S-Adenosyl-homocysteine + Malonyl-CoA methyl ester | EC 2.1.1.197
13. rxn40014 | malonyl-[acyl-carrier protein]-methyl-ester:malonyl-[acyl-carrier protein] C-acyltransferase | Malonyl-acyl-carrierprotein- + Malonyl-CoA methyl ester <=> CO2 + ACP + 3-Ketoglutaryl-[acp] methyl ester
14. rxn40015 | 3-hydroxyglutaryl-[acp]-methyl-ester:NADP+ oxidoreductase | NADPH + H+ + 3-Ketoglutaryl-[acp] methyl ester <=> NADP + 3-Hydroxyglutaryl-[acp] methyl ester
15. rxn40016 | 3-hydroxyglutaryl-[acp]-methyl-ester hydro-lyase | 3-Hydroxyglutaryl-[acp] methyl ester <=> H2O + Enoylglutaryl-[acp] methyl ester
16. rxn40017 | glutaryl-[acp]-methyl-ester:NADP+ oxidoreductase | NADPH + H+ + Enoylglutaryl-[acp] methyl ester <=> NADP + Glutaryl-[acp] methyl ester
17. rxn40018 | glutaryl-[acp]-methyl-ester:malonyl-[acyl-carrier protein] C-acyltransferase (decarboxylating) | Malonyl-acyl-carrierprotein- + Glutaryl-[acp] methyl ester <=> CO2 + ACP + 3-Ketopimeloyl-[acp] methyl ester
18. rxn40019 | 3-hydroxypimeloyl-[acp]-methyl-ester:NADP+ oxidoreductase | NADPH + H+ + 3-Ketopimeloyl-[acp] methyl ester <=> NADP + 3-Hydroxypimeloyl-[acp] methyl ester
19. rxn40020 | 3-hydroxypimeloyl-[acp]-methyl-ester hydro-lyase | 3-Hydroxypimeloyl-[acp] methyl ester <=> H2O + Enoylpimeloyl-[acp] methyl ester
20. rxn40021 | pimelyl-[acyl-carrier protein]-methyl-ester:NADP+ oxidoreductase | NADPH + H+ + Enoylpimeloyl-[acp] methyl ester <=> NADP + Pimelyl-[acyl-carrier protein] methyl ester
21. rxn16573 | pimelyl-[acyl-carrier protein] methyl ester hydrolase | H2O + Pimelyl-[acyl-carrier protein] methyl ester <=> Methanol + Pimelyl-[acyl-carrier protein] | EC 3.1.1.85
22. rxn21864 | RXN-11484.c | L-Alanine + H+ + Pimelyl-[acyl-carrier protein] <=> CO2 + 8-Amino-7-oxononanoate + ACP | EC 2.3.1.47
23. rxn39955 | S-adenosyl-L-methionine:malonyl-[acyl-carrier protein] O-methyltransferase | S-Adenosyl-L-methionine + Malonyl-acyl-carrierprotein- <=> S-Adenosyl-homocysteine + Malonyl-CoA methyl ester
24. rxn40022 | acyl-[acyl-carrier protein],reduced-flavodoxin:oxygen oxidoreductase (pimeloyl-[acyl-carrier protein] forming) | 3 O2 + Acyl-[acyl-carrier protein] + 2 Reduced flavodoxin <=> 3 H2O + 2 Oxidized flavodoxin + n-Alkanal + Pimelyl-[acyl-carrier protein] | EC 1.14.15.12
25. rxn39281 | dethiobiotin:sulfur sulfurtransferase | 2 S-Adenosyl-L-methionine + 2 H+ + Dethiobiotin + 2 e- + S-donor <=> 2 L-Methionine + BIOT + 2 5'-Deoxyadenosine